MNXR203993: reaction in the MetaNetX namespace

Reaction: D-glucuronate (MNXM1105765) + 3-Hydroxymorphinan (MNXM1560277) = 3-Hydroxymorphinan O-Glucuronide (MNXM1560278) + H2O (WATER)
Mass and charge balanced.

The same reaction in each source database:
- VMH 3OH_MXN_GLC_GLCAASE: Water + 3-Hydroxymorphinan O-Glucuronide => D-glucuronate + 3-Hydroxymorphinan
- VMH 3OH_MXN_GLC_GLCAASEe: Water + 3-Hydroxymorphinan O-Glucuronide => D-glucuronate + 3-Hydroxymorphinan
- VMH 3OH_MXN_GLC_GLCAASEepp: Water + 3-Hydroxymorphinan O-Glucuronide => D-glucuronate + 3-Hydroxymorphinan
